cyth1b (ZFIN:ZDB-GENE-030131-4311)
GO-CAM causal activity model. Organism: Danio rerio.

Annotated activities:
- cyth1b acts causally upstream of or within epiboly involved in gastrulation with mouth forming second [PMID 28736167]